Possible Homo sapiens genes, matched automatically to the figure's text: XS, CSE1L, CTNND1, BCAR1, TMX2-CTNND1, HPR, TDH, SDSL, LRP1, PMAIP1

Caption: (A) Two established autoinducer–receptor pairs control QS behaviors in V. cholerae. One autoinducer–receptor pair consists of CAI-1, which is synthesized by CqsA and detected by the two-component sensor-histidine kinase, CqsS. The second autoinducer–receptor pair is AI-2, produced by LuxS and detected by LuxPQ, also a two-component sensor-histidine kinase. At LCD (left), both receptors act as kinases that promote phosphorylation of the response regulator, LuxO. Phosphorylated LuxO activates expression of genes encoding regulatory RNAs called the Qrr sRNAs. The Qrr sRNAs activate production of the LCD master regulator, AphA, and repress production of the HCD master regulator, HapR. These conditions drive biofilm formation and virulence factor production. At HCD (right), the autoinducer-bound receptors act as phosphatases that strip phosphate from LuxO, resulting in AphA repression and HapR production, conditions that promote the free-swimming, planktonic lifestyle and repression of virulence. (B) Two additional QS receptors, VpsS and CqsR, also funnel information into LuxO. Their cognate autoinducers and autoinducer synthases are not known. (C) A recently discovered QS pathway consists of the autoinducer DPO, synthesized by Tdh, and its partner receptor VqmA. At HCD, DPO-bound VqmA activates expression of a gene encoding a sRNA called VqmR. VqmR represses biofilm formation. AI-2, autoinducer-2; CAI-1, cholerae autoinducer-1; DPO, 3,5-dimethylpyrazin-2-ol; HCD, high cell density; LCD, low cell density; QS, quorum sensing; sRNA, small regulatory RNA; Tdh, threonine dehydrogenase.
Paper: The intragenus and interspecies quorum-sensing autoinducers exert distinct control over Vibrio cholerae biofilm formation and dispersal. Andrew A. Bridges, et al. PLoS Biol. 2019 Nov;17(11):e3000429. PMC6872173, F1
Pathway figure: The intragenus and interspecies quorum-sensing autoinducers exert distinct control over Vibrio cholerae biofilm formation and dispersal
